Organism: Mus musculus
Assembly: Heterooctamer

Components:
Abcc9 (ATP-binding cassette sub-family C member 9, UniProt P70170-1), 4 copies
Kcnj11 (ATP-sensitive inward rectifier potassium channel 11, UniProt Q61743), 4 copies

Ligands: MgADP (CHEBI:87194); MgATP (CHEBI:30617); ATP (CHEBI:15422); ADP (CHEBI:16761)
Evidence: biological system reconstruction evidence based on orthology evidence used in manual assertion (ECO:0005544)
References: PMID 25236767, PMID 9382894, PMID 20086079, PMID 19079561

Complex: Inward rectifying potassium channel complex, Kir6.2-SUR2A
Complex Portal accession: CPX-196
Also called: ATP-sensitive potassium channel complex, Kir6.2-SUR2A; KCNJ11-SUR2A complex; K[ATP] channel complex

Weak inwards rectifying plasma membrane channel complex that facilitated the influx of potassium ions in an ATP- and MgADP-dependent manner and results in membrane hyperpolarisation and shortened action potentials. Activated by binding of MgADP or MgATP to the nucleotide binding domains (NBD) of the ABCC9/SUR2A subunit as well as extracellular K+ binding to the KCNJ11/Kir6.2 subunit. If MgATP binds it must first get hydrolised by the ATP hydrolysis activity of the NBD which also generates PtdIns(4,5)P2 from phosphatidylinositol. Channel activation possibly driven by conformational changes resulting from MgADP binding to SUR subunits and reducing ATP affinity to Kir6.2. Inhibited by intracellular ATP or ADP, Mg2+ and polyamines that bind to the Kir6.2 subunits. ATP/ADP probably changes the conformation of Kir6.2 while Mg2+ and polyamines physically block the flow of K+ through the channel pore. Also inhibited by exogenous sulfonylureas by binding to intracellular loops (possibly by displacing MgADP from NBDs). As ATP is a weak inhibitor Kir6.2 channels can open spontaneously and are classified as constitutively active ion channels. In the absence of ATP (but presence of MgATP), cardiac channels exhibit spontaneous bursts of rapid openings and closings (fast kinetics), which are separated by long closed intervals (slow kinetics). Conversely, ATP destabilizes channel open state and stabilizes its closed states by increasing the speed of gating. Found predominantly in cardiac smooth muscle, skeletal muscle smooth muscle, neurons and ovaries. Gating of the atrial K+ channel is mechanosensitive, and mechanical pressure applied to a cardiac cell leads to an increase in their activity.

Properties: The four Kir6.2/Kcnj11 subunits form the K+ channel with the Abcc9/SUR2A subunits attached round the outside of the channel by interaction of their respective N- and C-terminal cytoplasmic loops. These form a beta sheet that acts as a gating regulator. There are three different SUR subunits, SUR1 (Abcc8), SUR2A and SUR2B (Abcc9 isoforms 1 and 2). SUR1 channels are approximately 4-fold more ATP-sensitive than SUR2 channels.

Gene Ontology: potassium ion import across plasma membrane (GO:1990573); ATP binding (GO:0005524); potassium channel activity (GO:0005267); ADP binding (GO:0043531); potassium ion binding (GO:0030955); polyamine binding (GO:0019808); ATP-sensitive potassium channel complex (GO:0008282)